SynGO synapse annotation of Calm1
GO-CAM causal activity model. Organism: Rattus norvegicus.
Rationale: Immunogold labelling identified Calmodulin in both the pre and postsynaptic compartment. In addition, a further quantitative analysis of immunogold identified a selective accumulation of Calmodulin immunoreactivity underneath the morphologically defined postsynaptic density. As the CALM 1-3 genes are expressed in the hippocampus, these pools of synaptic calmodulin could derive from any or all of the CALM genes.. Experimental description: M&M: "Young Sprague-Dawley rats (postnatal day 5 or 6) were purchased from Charles River Laboratories" antibody: "CaM was labeled with an anti-CaM antibody (Epitomics, CA, USA) and an anti-rabbit antibody coupled to 10-nm gold particles (Electron Microscopy Sciences, PA, USA)." Immunogen Synthetic peptide. This information is proprietary to Abcam and/or its suppliers. However the protein will recognize all calmodulin encoded by 3 non allelic genes that generate identical polypeptides.
Gene products: Calm1

Annotated activities:
1. activity of Calm1 [author statement without traceable support, cell-based assay, electron microscopy, immunodetection assay: PMID 22848456]
   occurs in: presynaptic cytosol (part of Schaffer collateral - CA1 synapse) [PMID 22848456]